# L-tyrosine isonitrile desaturase/decarboxylase
EC 1.14.20.10
Class: Oxidoreductases > Acting on paired donors, with incorporation or reduction of molecular oxygen > With 2-oxoglutarate as one donor, and the other dehydrogenated
Systematic name: (2S)-3-(4-hydroxyphenyl)-2-isocyanopropanoate,2-oxoglutarate:oxygen oxidoreductase (decarboxylating)
Also called: pvcB (gene name)

## Reaction
(2S)-3-(4-hydroxyphenyl)-2-isocyanopropanoate + 2-oxoglutarate + O2 = 4-[(E)-2-isocyanoethenyl]phenol + succinate + 2 CO2 + H2O

## Reactions in KEGG
(2S)-3-(4-Hydroxyphenyl)-2-isocyanopropanoate + 2-Oxoglutarate + Oxygen <=> 4-[(E)-2-Isocyanoethenyl]phenol + Succinate + 2 CO2 + H2O (R12076)

## Substrates
(2S)-3-(4-hydroxyphenyl)-2-isocyanopropanoate; 2-oxoglutarate; O2

## Products
4-[(E)-2-isocyanoethenyl]phenol; succinate; CO2; H2O

## Comment
The enzyme, characterized from the bacterium Xenorhabdus nematophila, is involved in rhabduscin biosynthesis. The enzyme is a member of the Fe2+, 2-oxoglutarate-dependent oxygenases. It is similar to EC 1.14.20.9, L-tyrosine isonitrile desaturase. However, the latter does not catalyse a decarboxylation of the substrate.

## Orthologs
L-tyrosine isonitrile desaturase/decarboxylase (pvcB, K22874)

## History
EC 1.14.20.10 created 2018

## References
Crawford JM et al. Small molecule perimeter defense in entomopathogenic bacteria. Proc Natl Acad Sci U S A 109:10821-6 (2012) PMID:22711807
Zhu J et al. Examining Reaction Specificity in PvcB, a Source of Diversity in Isonitrile-Containing Natural Products. Biochemistry 54:2659-69 (2015) PMID:25866990
